GTF2B: pathway-derived functional interactions
Reactome functional interaction network. Organism: Homo sapiens.

GTF2B acts on [catalysis, same complex, shared input] ELL, ELL2, ELL3, ICE1, ICE2, INTS1, INTS10, INTS11, INTS12, INTS13, INTS14, INTS2, INTS3, INTS4, INTS5, INTS6, INTS7, INTS8, INTS9, NABP1, NABP2, ZC3H8.
GTF2B acts on [expression control, same complex, shared input] SMARCC2, TAF12.
GTF2B acts on [expression control] ABT1, APOE, ATF4, BCLAF1, BRD2, CBX3, DOT1L, ERCC1, FADS3, H3C1, HIRA, JUND, KDM4B, NPM1, PIH1D1, PRMT5, SFPQ, SOD1, SUB1, TAF1C.
GTF2B acts on and is acted on by [catalysis, expression control, same complex, shared input] GTF2H4, POLR2A.
GTF2B is acted on by [activation, same complex, shared input] KAT2B, NCOA3.
GTF2B is acted on by [activation] DKFZP761C0417, NCOA2, PCF11, RXRA, SSU72, SUPT4H1, SUPT5H.
GTF2B is acted on by [catalysis, same complex, shared input] CCNH, CDK7, ERCC2, ERCC3, GTF2F1, GTF2F2, GTF2H1, GTF2H2, GTF2H3, GTF2H5, MNAT1, POLR2B, POLR2C, POLR2D, POLR2E, POLR2F, POLR2G, POLR2H, POLR2I, POLR2J, POLR2K, POLR2L.
GTF2B is acted on by [expression control, same complex, shared input] POU2F1, POU2F2, TAF1.
GTF2B is functionally linked, without direction, to [same complex, same reaction] ACTB.
GTF2B is functionally linked, without direction, to [same complex, shared input] ARID1A, ATF2, CCNK, CCNT1, CCNT2, CDK9, GTF2A1, GTF2A2, GTF2E1, GTF2E2, IRF-1, IRF2, IRF3, IRF7, JUN, NCBP1, NCBP2, PHAX, RELA, RPAP2, RPRD1A, RPRD1B, RPRD2, SNAPC1, SNAPC2, SNAPC3, SNAPC4, SNAPC5, SP1, SRRT, TAF10, TAF11, TAF13, TAF15, TAF1L, TAF2, TAF3, TAF4, TAF4B, TAF5, TAF6, TAF7, TAF8, TAF9, TAF9B, TBP, ZNF143.
GTF2B is functionally linked, without direction, to [same complex] GTF3A, NR3C1, POLR2.